MNXR101708: Maltooligosyltrehalose trehalohydrolase (maltotetraosyltrehalose)

Reaction: alpha-maltotetraose (MNXM1104617) + alpha,alpha-trehalose (MNXM1364185) = Maltotetraosyltrehalose (MNXM148337) + H2O (WATER)
Not balanced or not checked.
Compounds:
- alpha-maltotetraose (MNXM1104617; chebi:61988), C24H42O21, charge 0, SMILES OC[C@H]1O[C@H](O[C@H]2[C@H](O)[C@@H](O)[C@@H](O[C@H]3[C@H](O)[C@@H](O)[C@@H](O[C@H]4[C@H](O)[C@@H](O)[C@@H](O)O[C@@H]4CO)O[C@@H]3CO)O[C@@H]2CO)[C@H](O)[C@@H](O)[C@@H]1O
- alpha,alpha-trehalose (MNXM1364185; chebi:16551), C12H22O11, charge 0, SMILES OC[C@H]1O[C@H](O[C@H]2O[C@H](CO)[C@@H](O)[C@H](O)[C@H]2O)[C@H](O)[C@@H](O)[C@@H]1O
- Maltotetraosyltrehalose (MNXM148337; biggM:maltttrtre)
- H2O (WATER; mnx:WATER), H2O, charge 0, SMILES [H]O[H]

The same reaction in each source database:
- BiGG MOTH3 (Maltooligosyltrehalose trehalohydrolase (maltotetraosyltrehalose)): Maltotetraose + Trehalose = H2O H2O + Maltotetraosyltrehalose
